Thiamine metabolism (pae00730)

Organism: Pseudomonas aeruginosa PAO1
Source: PAMDB

Reactions of these enzymes among the pathway's metabolites
1. D-Glyceraldehyde 3-phosphate + Pyruvic acid + Hydrogen ion => 1-Deoxy-D-xylulose 5-phosphate + Carbon dioxide; enzyme: 1-deoxy-D-xylulose-5-phosphate synthase (dxs)

Proteins
1-deoxy-D-xylulose-5-phosphate synthase (dxs, PA4044); Cysteine desulfurase (iscS, PA3814); Hydroxymethylpyrimidine/phosphomethylpyrimidine kinase (thiD, PA3975); Nucleoside-triphosphatase rdgB (rdgB, PA0387); Phosphomethylpyrimidine synthase (thiC, PA4973); Thiamine-monophosphate kinase (thiL, PA4051); Thiamine-phosphate pyrophosphorylase (thiE, PA3976); Thiazole synthase (thiG, PA0381); tRNA sulfurtransferase (thiI, PA5118)

Metabolites
1-Deoxy-D-xylulose 5-phosphate; 2'-Deoxyinosine triphosphate; 2-Methyl-4-amino-5-hydroxymethylpyrimidine diphosphate; 2-[(2R,5Z)-2-Carboxy-4-methylthiazol-5(2H)-ylidene]ethyl phosphate; 2-iminoacetate; 4-Amino-2-methyl-5-phosphomethylpyrimidine; 4-Amino-5-hydroxymethyl-2-methylpyrimidine; 4-Methyl-5-(2-phosphoethyl)-thiazole; 5'-Deoxyadenosine; 5-Aminoimidazole ribonucleotide; ADP; Adenosine triphosphate; CO; Carbon dioxide; D-Glyceraldehyde 3-phosphate; DIMP; Formic acid; Glycine; Hydrogen ion; L-Cysteine; L-Methionine; L-Serine; L-Tyrosine; NADP; NADPH; Phosphate; Pyrophosphate; Pyruvic acid; S-Adenosylmethionine; Thiamine monophosphate; Thiamine pyrophosphate; Water; Xanthosine 5-triphosphate; Xanthylic acid; p-Cresol